Receptor
Organism: Homo sapiens
Source: HPMR, role

Members (885):
ACKR1, ACKR3, ACKR4, ACVR1B, ACVR1C, ACVR2A, ACVR2B, ACVRL1, ADCYAP1R1, ADGRA1, ADGRA2, ADGRA3, ADGRB1, ADGRB2, ADGRB3, ADGRD1, ADGRD2, ADGRE1, ADGRE3, ADGRE4P, ADGRE5, ADGRF1, ADGRF2P, ADGRF3, ADGRF4, ADGRF5, ADGRG1, ADGRG2, ADGRG3, ADGRG4, ADGRG5, ADGRG6, ADGRG7, ADGRL1, ADGRL2, ADGRL3, ADGRL4, ADGRV1, ADIPOR1, ADIPOR2, ADORA1, ADORA2A, ADORA2B, ADORA3, ADRA1A, ADRA1B, ADRA1D, ADRA2A, ADRA2B, ADRA2C
ADRB1, ADRB2, ADRB3, AGR2, AGTR1, AGTR2, ALK, AMFR, AMHR2, AMIGO1, APLNR, ASGR1, ASGR2, ATP6AP2, ATRN, AVPR1A, AVPR1B, AVPR2, AXL, BAMBI, BDKRB1, BDKRB2, BEX3, BMPR1A, BMPR1B, BMPR2, BOC, BRS3, BUD31, C3AR1, C5AR1, C5AR2, CALCRL, CASR, CCKAR, CCKBR, CCR1, CCR10, CCR2, CCR3, CCR4, CCR5, CCR6, CCR7, CCR8, CCR9, CCRL2, CD151, CD207, CD248
CD27, CD300LB, CD36, CD37, CD3G, CD44, CD47, CD53, CD63, CD81, CD82, CD93, CDON, CELSR1, CELSR2, CELSR3, CHRM1, CHRM2, CHRM3, CHRM4, CHRM5, CLEC10A, CLEC12A, CLEC1B, CLEC2D, CLEC4M, CLEC5A, CMKLR1, CNR1, CNR2, CNTFR, CNTN1, CNTNAP1, COLEC12, CRHR1, CRHR2, CRLF1, CSF1R, CSF2RA, CSF2RB, CSF3R, CX3CR1, CXCR1, CXCR2, CXCR3, CXCR4, CXCR5, CXCR6, CYSLTR1, CYSLTR2
DCC, DDR1, DDR2, DGCR2, DRD1, DRD2, DRD3, DRD4, DRD5, EDA2R, EDAR, EDNRA, EDNRB, EGFR, EPHA1, EPHA2, EPHA3, EPHA4, EPHA5, EPHA6, EPHA7, EPHA8, EPHB1, EPHB2, EPHB3, EPHB4, EPHB6, EPOR, ERBB2, ERBB3, ERBB4, F2R, F2RL1, F2RL2, F2RL3, FAS, FCER2, FCGR3A, FCGR3B, FFAR1, FFAR2, FFAR3, FFAR4, FGFR1, FGFR2, FGFR3, FGFR4, FGFRL1, FLT1, FLT3
FLT4, FOLR1, FOLR2, FOLR3, FPR1, FPR2, FPR3, FSHR, FZD10, FZD2, FZD3, FZD4, FZD5, FZD6, FZD7, FZD8, FZD9, GABBR1, GABBR2, GALR1, GALR2, GALR3, GCGR, GFRA1, GFRA2, GFRA3, GFRA4, GHRHR, GHSR, GIPR, GLP1R, GLP2R, GNRHR2, GPBAR1, GPC1, GPER1, GPR101, GPR107, GPR108, GPR119, GPR132, GPR135, GPR137B, GPR137C, GPR139, GPR141, GPR142, GPR143, GPR146, GPR148
GPR150, GPR151, GPR152, GPR155, GPR156, GPR160, GPR161, GPR171, GPR173, GPR174, GPR176, GPR18, GPR182, GPR183, GPR19, GPR20, GPR21, GPR22, GPR25, GPR26, GPR27, GPR31, GPR32, GPR34, GPR35, GPR37L1, GPR39, GPR42, GPR45, GPR50, GPR52, GPR55, GPR61, GPR63, GPR65, GPR68, GPR75, GPR78, GPR82, GPR83, GPR84, GPR85, GPR87, GPR88, GPR89A, GPRC5A, GPRC5B, GPRC5C, GPRC5D, GPRC6A
GRM1, GRM2, GRM3, GRM4, GRM5, GRM6, GRM7, GRM8, GRPR, GUCY2C, GUCY2D, GUCY2F, HCAR1, HCAR2, HCAR3, HCRTR1, HCRTR2, HEXIM1, HFE, HHIP, HMMR, HRH1, HRH2, HRH3, HRH4, HTR1A, HTR1B, HTR1E, HTR1F, HTR2A, HTR2B, HTR2C, HTR4, HTR5A, HTR6, HTR7, IFNAR1, IFNAR2, IFNGR1, IFNGR2, IFNLR1, IGF1R, IGF2R, IL10RA, IL10RB, IL11RA, IL12RB1, IL12RB2, IL13RA1, IL13RA2
IL15RA, IL17RA, IL17RB, IL17RC, IL18R1, IL18RAP, IL1R1, IL1R2, IL1RAPL1, IL1RAPL2, IL1RL1, IL20RA, IL20RB, IL21R, IL22RA1, IL22RA2, IL23R, IL2RA, IL2RB, IL2RG, IL31RA, IL3RA, IL4R, IL6R, IL6ST, IL7R, IL9R, INSRR, ITGA10, ITGA11, ITGA2B, ITGA3, ITGA4, ITGA5, ITGA6, ITGA7, ITGA8, ITGA9, ITGAD, ITGAE, ITGAL, ITGAM, ITGAV, ITGAX, ITGB1, ITGB1BP1, ITGB2, ITGB3, ITGB4, ITGB5
ITGB6, ITGB7, ITGB8, ITGBL1, IZUMO1, JMJD6, KDR, KIR2DL1, KIR2DL2, KIR2DL3, KIR2DL4, KIR2DS1, KIR2DS2, KIR2DS3, KIR2DS4, KIR2DS5, KIR3DL1, KIR3DL2, KIR3DS1, KISS1R, KLRB1, KLRC1, KLRC2, KLRC3, KLRC4, KLRD1, KLRF1, KLRG1, KLRK1, KREMEN1, KREMEN2, LANCL1, LAYN, LEPR, LGR4, LGR5, LGR6, LHCGR, LIFR, LILRA1, LILRA3, LILRB1, LILRB2, LILRB3, LILRB4, LILRB5, LINGO1, LINGO2, LINGO3, LINGO4
LPAR2, LPAR3, LPAR4, LPAR5, LPAR6, LRP10, LRP11, LRP12, LRP2, LRP3, LRP5, LRP8, LRRC4B, LRRC4C, LTB4R, LTB4R2, LTBR, LTK, LY75, LY96, MAGED1, MAS1, MAS1L, MC1R, MC2R, MC3R, MC4R, MC5R, MCHR1, MCHR2, MEGF11, MERTK, MET, MGRN1, MLNR, MRC1, MRC2, MRGPRD, MRGPRE, MRGPRF, MRGPRX1, MRGPRX2, MRGPRX3, MRGPRX4, MST1R, MTNR1A, MTNR1B, MUSK, NCR1, NCR2
NCR3, NCSTN, NECTIN1, NECTIN2, NECTIN3, NECTIN4, NEO1, NGFR, NMBR, NMUR1, NMUR2, NOTCH1, NOTCH2, NOTCH3, NOTCH4, NPBWR1, NPBWR2, NPFFR1, NPFFR2, NPR1, NPR2, NPR3, NPSR1, NPY1R, NPY2R, NPY4R, NPY5R, NPY6R, NRP1, NRP2, NRXN1, NRXN2, NRXN3, NTRK1, NTRK2, NTRK3, NTSR1, NTSR2, OGFR, OPCML, OPN1LW, OPN1MW, OPN1SW, OPN3, OPN4, OPN5, OPRK1, OPRL1, OPRM1, OR10A4
OR10A5, OR10A7, OR10AD1, OR10G8, OR10G9, OR10H1, OR10H2, OR10H3, OR10H4, OR10J1, OR10J5, OR10Q1, OR10S1, OR10T2, OR10X1, OR10Z1, OR11A1, OR11H6, OR12D2, OR12D3, OR13C3, OR13C4, OR13C5, OR13C9, OR14A16, OR14C36, OR14L1, OR1A1, OR1A2, OR1D2, OR1D4, OR1E1, OR1E2, OR1F1, OR1F2P, OR1G1, OR1I1, OR1L8, OR1M1, OR1S1, OR1S2, OR2A4, OR2AG1, OR2AP1, OR2B11, OR2B2, OR2C1, OR2C3, OR2D2, OR2D3
OR2F1, OR2H1, OR2H2, OR2M5, OR2S2, OR2T10, OR2T12, OR2T34, OR2T4, OR2W1, OR2Y1, OR3A1, OR3A3, OR4C12, OR4D2, OR4F3, OR4K14, OR4L1, OR4S1, OR4S2, OR4X2, OR51A7, OR51B2, OR51B4, OR51E2, OR51F1, OR51L1, OR51S1, OR52A1, OR52B2, OR52R1, OR52W1, OR52Z1P, OR56B4, OR5A2, OR5AR1, OR5B21, OR5D18, OR5I1, OR5L1, OR5M3, OR5M8, OR5P2, OR5P3, OR5T2, OR5V1, OR6A2, OR6C6, OR6K6, OR6N1
OR6P1, OR6Q1, OR6T1, OR7A17, OR7A5, OR7C2, OR7D2, OR7D4, OR8B12, OR8B4, OR8B8, OR8H1, OR8I2, OR8K3, OR8K5, OR8U3, OR9G4, OR9I1, OSMR, OXER1, OXGR1, OXTR, P2RY1, P2RY10, P2RY11, P2RY12, P2RY13, P2RY14, P2RY2, P2RY4, P2RY6, P2RY8, PAQR3, PAQR5, PAQR6, PAQR7, PAQR9, PDGFRA, PDGFRB, PLA2R1, PLAUR, PLXNA1, PLXNA2, PLXNA3, PLXNA4, PLXNB1, PLXNB2, PLXNB3, PLXNC1, PLXND1
PRLHR, PRLR, PROCR, PROKR1, PROKR2, PRPH, PRPH2, PTAFR, PTCH1, PTCH2, PTGDR, PTGDR2, PTGER1, PTGER2, PTGER3, PTGER4, PTGFR, PTGIR, PTH1R, PTH2R, PTK7, PTPRA, PTPRD, PTPRE, PTPRF, PTPRG, PTPRH, PTPRJ, PTPRK, PTPRM, PTPRN2, PTPRO, PTPRS, PTPRT, PTPRU, PTPRZ1, QRFPR, RAMP1, RAMP2, RAMP3, RASSF8, RELL1, RELL2, RELT, RET, RGR, RHO, ROBO1, ROBO2, ROBO3
ROBO4, ROM1, ROR1, ROR2, ROS1, RPSA, RRH, RTN4R, RXFP1, RXFP2, RXFP3, RXFP4, RYK, S1PR2, S1PR3, S1PR4, S1PR5, SCARB1, SCARF1, SCTR, SDC1, SDC2, SDC3, SDC4, SELL, SELP, SEZ6L2, SIGMAR1, SMO, SORL1, SORT1, SSTR1, SSTR2, SSTR3, SSTR4, SSTR5, STAB2, STRA6, SUCNR1, TAAR2, TAAR3P, TAAR5, TAAR6, TAAR8, TAAR9, TACR2, TAS1R1, TAS1R2, TAS1R3, TBXA2R
TEK, TFG, TFR2, TFRC, TGFBR1, TGFBR2, TGFBR3, THBD, TIE1, TLR10, TLR2, TLR3, TLR4, TLR5, TLR6, TLR7, TLR8, TLR9, TM4SF1, TM4SF4, TM4SF5, TM7SF3, TMEFF1, TMEM11, TMEM181, TNFRSF10A, TNFRSF10B, TNFRSF10C, TNFRSF10D, TNFRSF11A, TNFRSF11B, TNFRSF12A, TNFRSF13B, TNFRSF13C, TNFRSF14, TNFRSF17, TNFRSF18, TNFRSF1A, TNFRSF1B, TNFRSF21, TNFRSF25, TNFRSF4, TNFRSF6B, TNFRSF8, TNFRSF9, TPRA1, TRAF2, TRAF3, TRAF5, TREM1
TREM2, TRHR, TSHR, TSPAN1, TSPAN10, TSPAN12, TSPAN13, TSPAN14, TSPAN15, TSPAN16, TSPAN17, TSPAN18, TSPAN19, TSPAN2, TSPAN31, TSPAN32, TSPAN4, TSPAN5, TSPAN6, TSPAN7, TSPAN8, TSPAN9, TYRO3, UNC5A, UNC5B, UNC5C, UNC5D, UPK1A, UPK1B, UTS2R, VIPR1, VIPR2, VLDLR, WLS, XCR1